Organism: Rattus norvegicus
Source: CORUM
Cell line: brain
Purification: coimmunoprecipitation
Reference: PMID 15723051

Subunits (3):
- Pard3 (par-3 family cell polarity regulator): Partitioning defective 3 homolog
- Prkci (protein kinase C, iota): Protein kinase C iota type
- Tiam1 (TIAM Rac1 associated GEF 1): T-cell lymphoma invasion and metastasis 1

Complex: PAR-3-aPKC-Tiam1 complex
Functions: anisotropic cell growth; neurogenesis; generation of neurons; axis specification; neuron differentiation
